Relations of Homo sapiens POLR2H in Comparative Toxicogenomics Database, through Pathway Commons
This database curates links between chemicals and genes. Its gene-to-gene pairs are inferred by rule, often only because both genes are linked to the same chemical, so the cited papers may not show a direct effect.

POLR2H has its expression controlled by FGF2 [PMID 37664457].
POLR2H is affected by Arsenic [PMID 25304211]; Delta(9)-tetrahydrocannabinol [PMID 29691375]; N(alpha)-methyl-L-tryptophan [PMID 31054353]; acrylamide [PMID 32763439]; all-trans-retinoic acid [PMID 7501971, 17851529, 22879880, 23724009]; antimycin A [PMID 33512557]; butanal [PMID 26079696]; cisplatin [PMID 27392435]; copper(II) sulfate [PMID 19549813]; coumestrol [PMID 19167446]; deguelin [PMID 33512557]; ivermectin [PMID 32959892]; phenobarbital [PMID 19159669]; picoxystrobin [PMID 33512557]; pyrimidifen [PMID 33512557]; tebufenpyrad [PMID 33512557]; versicolorin A [PMID 32106047].